Reaction: H(+) [side 1] + ADP [side 1] + docosanoyl-CoA [side 2] + phosphate [side 1] = ATP [side 1] + docosanoyl-CoA [side 1] + H2O [side 1]
Mass and charge balanced. Transport between compartments.
Compounds:
- H(+) (MNXM1; mnx:PROTON), H, charge 1, SMILES [H+]
- ADP (MNXM40333; chebi:456216), C10H12N5O10P2, charge -3, SMILES NC1=NC=NC2=C1N=CN2[C@@H]1O[C@H](COP(=O)([O-])OP(=O)([O-])[O-])[C@@H](O)[C@H]1O
- docosanoyl-CoA (MNXM726559; chebi:65059), C43H74N7O17P3S, charge -4, SMILES CCCCCCCCCCCCCCCCCCCCCC(=O)SCCNC(=O)CCNC(=O)[C@H](O)C(C)(C)COP(=O)([O-])OP(=O)([O-])OC[C@H]1O[C@@H](N2C=NC3=C2N=CN=C3N)[C@H](O)[C@@H]1OP(=O)([O-])[O-]
- phosphate (MNXM9; chebi:43474), HO4P, charge -2, SMILES [H]OP(=O)([O-])[O-]
- ATP (MNXM3; chebi:30616), C10H12N5O13P3, charge -4, SMILES NC1=NC=NC2=C1N=CN2[C@@H]1O[C@H](COP(=O)([O-])OP(=O)([O-])OP(=O)([O-])[O-])[C@@H](O)[C@H]1O
- H2O (WATER; mnx:WATER), H2O, charge 0, SMILES [H]O[H]

The same reaction in each source database:
- BiGG: ADP C10H12N5O10P2 [cytosol] + H+ [cytosol] + Phosphate [cytosol] + Docosanoyl Coenzyme A [peroxisome] = ATP C10H12N5O13P3 [cytosol] + H2O H2O [cytosol] + Docosanoyl Coenzyme A [cytosol]
- ModelSEED: H2O [inside] + ATP [inside] + Behenoyl-CoA [inside] = ADP [inside] + Phosphate [inside] + H+ [inside] + Behenoyl-CoA [outside]
- VMH: Water [cytosol] + ATP [cytosol] + docosanoylcoa [cytosol] => h [cytosol] + ADP [cytosol] + hydrogenphosphate [cytosol] + docosanoylcoa [peroxisome]

Names: Transport of behenoylcoa into peroxisomes; ATP phosphohydrolase (fatty-acyl-CoA-transporting); 3.6.3.47-RXN.cx.metaexp.CPD-10279_CPD-10279; fatty-acyl-CoA-transporting ATPase
EC numbers: 3.6.3.47 (Transferred entry: 7.6.2.4)
Source identifiers: BiGG DOCOSCOAtxc, ModelSEED rxn18900, VMH DOCOSCOAtxc
MetaNetX MNXR175201
